dimefox
Homo sapiens, Comparative Toxicogenomics Database, MeSH C012920

Dimefox results in decreased expression of mRNA:
- CDKN1A (PMID 18418871)

Dimefox results in increased expression of protein:
- MKI67 (PMID 18418871)

Dimefox results in increased expression of mRNA:
- TP53 (PMID 18418871)
